Regulated operon: pbuG
Species: Bacillus subtilis 168
Database: DBTBS 4.1

Genes
Genes Synonyms Direction Genome position Function COG ID
pbuG yebB + 694662..695984 COG2252R

Operon evidence: Genome analysis
Reference: Johansen LE, et al. (2003), Genbank U51115

Promoters

Binding factor Regulation Location Absolute position Binding seq.(cis-element) Experimental evidence
PurR Negative ND 694338..694390 TGTTTATTACGAACAAAATCCGATTTTGCGCGACTATTGTTCGCTTTTTGTAT Saxild HH, et al. (2001): HM RG DB

Terminator

Terminator sequence Absolute position Position from stop codon Free energy [kcal/mol] Downstream of
AAAAACCAGCTGCACTGGCAGCTGGTTTTTTTGTTGCAAA
     >>>>>>>>    <<<<<<<<
695996..696015
12..31
-17.3
pbuG
